Organism: Alkaliphilus oremlandii (strain OhILAs) (Clostridium oremlandii (strain OhILAs))

Member: Phosphomethylpyrimidine synthase, gene thiC (Clos_0766), UniProt A8MEI9, EC 4.1.99.17
  5-amino-1-(5-phospho-beta-D-ribosyl)imidazole + S-adenosyl-L-methionine = 4-amino-2-methyl-5-(phosphooxymethyl)pyrimidine + CO + 5'-deoxyadenosine + formate + L-methionine + 3 H(+) [RHEA:24840]
  Cofactors: [4Fe-4S] cluster
  Evidence for the pathway: by sequence model
Member: Probable tRNA sulfurtransferase, gene thiI (Clos_1813), UniProt A8MHS1, EC 2.8.1.4
  [ThiI sulfur-carrier protein]-S-sulfanyl-L-cysteine + a uridine in tRNA + 2 reduced [2Fe-2S]-[ferredoxin] + ATP + H(+) = [ThiI sulfur-carrier protein]-L-cysteine + a 4-thiouridine in tRNA + 2 oxidized [2Fe-2S]-[ferredoxin] + AMP + diphosphate [RHEA:24176]
  [ThiS sulfur-carrier protein]-C-terminal Gly-Gly-AMP + S-sulfanyl-L-cysteinyl-[cysteine desulfurase] + AH2 = [ThiS sulfur-carrier protein]-C-terminal-Gly-aminoethanethioate + L-cysteinyl-[cysteine desulfurase] + A + AMP + 2 H(+) [RHEA:43340]
  Location: Cytoplasm
  Function: Catalyzes the ATP-dependent transfer of a sulfur to tRNA to produce 4-thiouridine in position 8 of tRNAs, which functions as a near-UV photosensor. Also catalyzes the transfer of sulfur to the sulfur carrier protein ThiS, forming ThiS-thiocarboxylate. This is a step in the synthesis of thiazole, in the thiamine biosynthesis pathway. The sulfur is donated as persulfide by IscS.
  Evidence for the pathway: by sequence model

Sub-pathway: 4-methyl-5-(2-phosphoethyl)-thiazole from 5-(2-hydroxyethyl)-4-methylthiazole
Step 1 of 1: Hydroxyethylthiazole kinase, gene thiM (Clos_2694), UniProt A8MK93, EC 2.7.1.50
  5-(2-hydroxyethyl)-4-methylthiazole + ATP = 4-methyl-5-(2-phosphooxyethyl)-thiazole + ADP + H(+) [RHEA:24212]
  Cofactors: Mg(2+)
  Function: Catalyzes the phosphorylation of the hydroxyl group of 4-methyl-5-beta-hydroxyethylthiazole (THZ).
  Evidence for the pathway: by sequence model

Sub-pathway: thiamine phosphate from 4-amino-2-methyl-5-diphosphomethylpyrimidine and 4-methyl-5-(2-phosphoethyl)-thiazole
Step 1 of 1: Thiamine-phosphate synthase, gene thiE (Clos_2693), UniProt A8MK92, EC 2.5.1.3
  2-[(2R,5Z)-2-carboxy-4-methylthiazol-5(2H)-ylidene]ethyl phosphate + 4-amino-2-methyl-5-(diphosphooxymethyl)pyrimidine + 2 H(+) = thiamine phosphate + CO2 + diphosphate [RHEA:47844]
  2-(2-carboxy-4-methylthiazol-5-yl)ethyl phosphate + 4-amino-2-methyl-5-(diphosphooxymethyl)pyrimidine + 2 H(+) = thiamine phosphate + CO2 + diphosphate [RHEA:47848]
  4-methyl-5-(2-phosphooxyethyl)-thiazole + 4-amino-2-methyl-5-(diphosphooxymethyl)pyrimidine + H(+) = thiamine phosphate + diphosphate [RHEA:22328]
  Cofactors: Mg(2+)
  Evidence for the pathway: by sequence model

Pathway: thiamine diphosphate biosynthesis (cofactor biosynthesis) in Alkaliphilus oremlandii (strain OhILAs) (Clostridium oremlandii (strain OhILAs)).
